arginyl-glycyl-aspartic acid
Homo sapiens, Comparative Toxicogenomics Database, MeSH C047981

Arginyl-glycyl-aspartic acid results in decreased expression of protein:
- POU5F1, TFAP2A (PMID 37027338)

Arginyl-glycyl-aspartic acid binds to protein:
- ITGB1 (PMID 37027338)

Arginyl-glycyl-aspartic acid results in increased expression of:
- MMP1 (PMID 15547672)

Arginyl-glycyl-aspartic acid affects the phosphorylation of protein:
- MYL9 (PMID 37027338)

Arginyl-glycyl-aspartic acid results in decreased expression of:
- TIMP1 (PMID 15547672)

Interactions in context:
- arginyl-glycyl-aspartic acid inhibits the reaction [Resveratrol binds to [ITGA5 protein binds to ITGB3 protein]] (PMID 16790523)
- arginyl-glycyl-aspartic acid inhibits the reaction [manganese chloride affects the localization of and affects the activity of [ITGB3 protein binds to ITGAV protein]] (PMID 15213856)
- arginyl-glycyl-aspartic acid inhibits the reaction [Resveratrol results in increased phosphorylation of MAPK1 protein] (PMID 16790523)
- arginyl-glycyl-aspartic acid inhibits the reaction [Resveratrol results in increased phosphorylation of MAPK3 protein] (PMID 16790523)
- arginyl-glycyl-aspartic acid inhibits the reaction [Resveratrol results in increased phosphorylation of TP53 protein] (PMID 16790523)

Effects on cell and tissue processes:
- arginyl-glycyl-aspartic acid results in decreased amniotic stem cell differentiation, in Human Embryonic Stem Cells, Embryoid Bodies (PMID 37027338)
